Esp38 (MGI:MGI:5439397)
GO-CAM causal activity model. Organism: Mus musculus.

Annotated activities:
- Esp38 has no recorded biological process [no data found: GO_REF:0000015]
- Esp38 has pheromone activity [sequence alignment: PMID 17935991]
Other statements:
- Esp38 (located in extracellular region) [direct assay: PMID 17935991]